ModelSEED biochemistry: compounds

an N7-methylguanine in DNA (cpd45435): formula C21H28N5O20P4R4, charge -3; SMILES *OP(=O)([O-])OC[C@H]1O[C@@H](*)C[C@@H]1OP(=O)([O-])OC[C@H]1O[C@@H](n2c[n+](C)c3c(=O)[nH]c(N)nc32)C[C@@H]1OP(=O)([O-])OC[C@H]1O[C@@H](*)C[C@@H]1OP(=O)([O-])O*; synonyms N7-deoxymethylguanosine-DNA; d7mG-DNA; MetaCyc N7-METHYLGUANINE-IN-DNA; reaction: H2O + an N7-methylguanine in DNA <=> H+ + 7-Methylguanine + DNA-containing-abasic-Sites (rxn57421)
a D-tetrose (cpd45436): MetaCyc D-Tetroses
an L-tetrose (cpd45437): MetaCyc L-Tetroses
a D-heptose (cpd45438): MetaCyc D-Heptoses
an L-heptose (cpd45439): MetaCyc L-Heptoses
an L-pentose (cpd45440): MetaCyc L-Pentoses
a D-pentose (cpd45441): MetaCyc D-Pentoses
an aflatoxin (cpd45442): MetaCyc Aflatoxins
L-fucofuranose (cpd45443): formula C6H12O5, charge 0, mass 164.158; SMILES C[C@H](O)[C@H]1OC(O)[C@@H](O)[C@@H]1O; InChIKey AFNUZVCFKQUDBJ-VSOAQEOCSA-N; MetaCyc L-fucofuranose
L-mannopyranose (cpd45444): formula C6H12O6, charge 0, mass 180.157; SMILES OC[C@@H]1OC(O)[C@H](O)[C@H](O)[C@H]1O; InChIKey WQZGKKKJIJFFOK-JFNONXLTSA-N; MetaCyc L-Mannopyranose
L-fructopyranose (cpd45445): formula C6H12O6, charge 0, mass 180.157; SMILES OCC1(O)OC[C@H](O)[C@H](O)[C@H]1O; InChIKey LKDRXBCSQODPBY-NSHGFSBMSA-N; MetaCyc L-Fructopyranose
D-rhamnofuranose (cpd45446): formula C6H12O5, charge 0, mass 164.158; SMILES C[C@@H](O)[C@H]1OC(O)[C@@H](O)[C@H]1O; InChIKey AFNUZVCFKQUDBJ-GASJEMHNSA-N; MetaCyc D-rhamnofuranoses
D-gulose (cpd45447): MetaCyc D-Gulose
D-digitalose (cpd45448): formula C7H14O5, charge 0, mass 178.185; SMILES CO[C@@H]([C@@H](O)[C@@H](C)O)[C@@H](O)C=O; InChIKey MPQBLCRFUYGBHE-JRTVQGFMSA-N; synonyms 6-deoxy-3-O-methyl-D-galactose; MetaCyc CPD-22572
D-altrose (cpd45449): MetaCyc D-altrose
a D-aldopentose (cpd45450): MetaCyc D-aldopentose
D-rhamnose (cpd45451): formula C6H12O5, charge 0; SMILES C[C@H]1OC(O)[C@@H](O)[C@@H](O)[C@@H]1O; InChIKey SHZGCJCMOBCMKK-QTVWNMPRSA-N; MetaCyc D-Rhamnose
D-fucofuranose (cpd45452): formula C6H12O5, charge 0, mass 164.158; SMILES C[C@@H](O)[C@@H]1OC(O)[C@H](O)[C@H]1O; InChIKey AFNUZVCFKQUDBJ-RSVSWTKNSA-N; MetaCyc D-fucofuranose
D-mannofuranose (cpd45453): formula C6H12O6, charge 0, mass 180.157; SMILES OC[C@@H](O)[C@H]1OC(O)[C@@H](O)[C@H]1O; InChIKey AVVWPBAENSWJCB-GASJEMHNSA-N; synonyms D-manno-hexofuranose; Manf; MetaCyc D-mannofuranose
D-idofuranose (cpd45454): formula C6H12O6, charge 0, mass 180.157; SMILES OC[C@@H](O)[C@@H]1OC(O)[C@@H](O)[C@@H]1O; InChIKey AVVWPBAENSWJCB-WHZQZERISA-N; MetaCyc D-idofuranose
an organic salt (cpd45455): MetaCyc Organic-Salts
D-glucofuranose (cpd45456): formula C6H12O6, charge 0, mass 180.157; SMILES OC[C@@H](O)[C@H]1OC(O)[C@H](O)[C@H]1O; InChIKey AVVWPBAENSWJCB-IVMDWMLBSA-N; MetaCyc D-Glucofuranose
2,8-dimethyladenine2503 in 23S rRNA (cpd45457): formula C12H15N5O10P2R2, charge -2; SMILES *OP(=O)([O-])OC[C@H]1O[C@@H](n2c(C)nc3c(N)nc(C)nc32)[C@H](O)[C@@H]1OP(=O)([O-])O*; MetaCyc 23S-rRNA-2-8-dimethyladenine2503
an arabinopyranose (cpd45458): formula C5H10O5, charge 0, mass 150.131; SMILES OC1COC(O)C(O)C1O; InChIKey SRBFZHDQGSBBOR-UHFFFAOYSA-N; MetaCyc Arabinopyranoses
a D-aldopyranose (cpd45459): MetaCyc D-aldopyranoses
an L-aldopyranose (cpd45460): MetaCyc L-aldopyranoses
tagatose (cpd45461): MetaCyc Tagatose
trans-stilbene oxide (cpd45462): synonyms rel-(2R,3R)-2,3-diphenyloxirane; MetaCyc CPD-20314
psicose (cpd45463): MetaCyc Psicose
stilbene oxide (cpd45464): formula C14H12O, charge 0, mass 196.248; SMILES c1ccc(C2OC2c2ccccc2)cc1; InChIKey ARCJQKUWGAZPFX-UHFFFAOYSA-N; MetaCyc CPD-20315
2-O-sulfonatolactate (cpd45465): formula C3H4O6S, charge -2, mass 168.121; SMILES CC(OS(=O)(=O)[O-])C(=O)[O-]; InChIKey CSRZVBCXQYEYKY-UHFFFAOYSA-L; synonyms 2-(sulfooxy)propanoate; 2-(sulfooxy)propanoic acid; 2-O-sulfonatolactic acid; MetaCyc CPD-11797
6-O-sulfo-D-glucosamine (cpd45466): formula C6H13NO8S, charge 0, mass 259.231; SMILES [NH3+][C@H]1C(O)O[C@H](COS(=O)(=O)[O-])[C@@H](O)[C@@H]1O; InChIKey MTDHILKWIRSIHB-IVMDWMLBSA-N; synonyms 2-amino-2-deoxy-6-O-sulfo-D-glucopyranose; 2-amino-2-deoxy-D-glucopyranose 6-(hydrogen sulfate); glucosamine 6-sulfate; MetaCyc 6-sulfo-D-glucosamine
D-digitoxopyranose (cpd45467): formula C6H12O4, charge 0, mass 148.158; SMILES C[C@H]1OC(O)C[C@H](O)[C@@H]1O; InChIKey FDWRIIDFYSUTDP-WGDKFINWSA-N; MetaCyc D-Digitoxopyranose
a D-ketohexose (cpd45468): MetaCyc D-Ketohexoses
an indole-diterpene (cpd45469): MetaCyc Indole-Diterpenes
a benzoxazinoid (cpd45470): MetaCyc Benzoxazinoids
L-digitoxopyranose (cpd45471): formula C6H12O4, charge 0, mass 148.158; SMILES C[C@@H]1OC(O)C[C@@H](O)[C@H]1O; InChIKey FDWRIIDFYSUTDP-DDVDLICKSA-N; MetaCyc L-Digitoxopyranose
L-talose (cpd45472): formula C6H12O6, charge 0, mass 180.157; SMILES O=C[C@H](O)[C@H](O)[C@H](O)[C@@H](O)CO; InChIKey GZCGUPFRVQAUEE-OMMKOOBNSA-N; MetaCyc L-talose
L-glucose (cpd45473): formula C6H12O6, charge 0, mass 180.157; SMILES O=C[C@@H](O)[C@H](O)[C@@H](O)[C@@H](O)CO; InChIKey GZCGUPFRVQAUEE-VANKVMQKSA-N; synonyms L-gluco-hexose; MetaCyc L-glucose
L-allose (cpd45474): formula C6H12O6, charge 0, mass 180.157; SMILES O=C[C@@H](O)[C@@H](O)[C@@H](O)[C@@H](O)CO; InChIKey GZCGUPFRVQAUEE-MOJAZDJTSA-N; MetaCyc L-allose
L-idose (cpd45475): formula C6H12O6, charge 0, mass 180.157; SMILES O=C[C@H](O)[C@@H](O)[C@H](O)[C@@H](O)CO; InChIKey GZCGUPFRVQAUEE-UNTFVMJOSA-N; MetaCyc L-idose
L-altrose (cpd45476): formula C6H12O6, charge 0, mass 180.157; SMILES O=C[C@H](O)[C@@H](O)[C@@H](O)[C@@H](O)CO; InChIKey GZCGUPFRVQAUEE-AZGQCCRYSA-N; MetaCyc L-altrose
an indole derivative (cpd45477): MetaCyc Indole-Derivatives
an indole-containing compound (cpd45478): MetaCyc Indole-Containing-Compounds
altrose (cpd45479): MetaCyc Altrose
quinovose (cpd45480): MetaCyc Quinovose
rhamnose (cpd45481): MetaCyc Rhamnose
mannose (cpd45482): MetaCyc Mannoses
gulose (cpd45483): MetaCyc Guloses
a myxoxanthophyll (cpd45484): formula C40H55O3R, charge 0; SMILES *OC(/C=C/C(C)=C/C=C/C(C)=C/C=C/C(C)=C/C=C/C=C(C)/C=C/C=C(C)/C=C/C1=C(C)CC(O)CC1(C)C)C(C)(C)O; MetaCyc CPD-11452
allose (cpd45485): MetaCyc Allose
an indolic glucosinolate (cpd45486): MetaCyc Indolic-glucosinolates
talose (cpd45487): synonyms talo-hexose; MetaCyc Talose
idose (cpd45488): MetaCyc Idose
galactose (cpd45489): MetaCyc Galactose
an L-aldopentose (cpd45490): MetaCyc L-aldopentoses
an L-aldohexose (cpd45491): MetaCyc L-Aldohexoses
an aldotriose (cpd45492): MetaCyc Aldotrioses
an aldopentose (cpd45493): MetaCyc Aldopentoses
an abscisic acid derivative (cpd45494): MetaCyc Abscisic-Acid-Derivative
an abscisic acid conjugate (cpd45495): MetaCyc Abscisic-Acid-Conjugate
an aldodiose (cpd45496): MetaCyc Aldodioses
an omega-(methylsulfonyl)alkyl-glucosinolate (cpd45497): formula C10H18NO11RS3, charge -1; SMILES CS(=O)(=O)*CC/C(=N/OS(=O)(=O)[O-])S[C@@H]1O[C@H](CO)[C@@H](O)[C@H](O)[C@H]1O; MetaCyc omega-methylsulfonylalkylglucosinolate
an aldotetraose (cpd45498): MetaCyc Aldotetraoses
a 5-hydroxycytosine in 23S rRNA (cpd45499): formula C9H11N3O12P2R2, charge -2; SMILES *OP(=O)([O-])OC[C@H]1O[C@@H](n2cc(O)c(N)nc2=O)[C@H](O)[C@@H]1OP(=O)([O-])O*; MetaCyc 5-Hydroxy-23S-rRNA-Cytosines
an aromatic glucosinolate (cpd45500): MetaCyc Aromatic-glucosinolates
L-gulose (cpd45501): synonyms L-gulo-hexose; MetaCyc L-Gulose
an L-ketohexose (cpd45502): MetaCyc L-Ketohexoses
a 5-hydroxycytosine2501 in 23S rRNA (cpd45503): formula C9H11N3O12P2R2, charge -2; SMILES *OP(=O)([O-])OC[C@H]1O[C@@H](n2cc(O)c(N)nc2=O)[C@H](O)[C@@H]1OP(=O)([O-])O*; MetaCyc 5-Hydroxy-23S-rRNA-Cytosines2501; reaction: H+ + Prephenate + 16S-rRNA-cytidine1402 + Acceptor <=> CO2 + Phenylpyruvate + Donor-H2 + a 5-hydroxycytosine2501 in 23S rRNA (rxn58116)
a hexosaminide (cpd45504): formula C6H13NO5R, charge 1; SMILES *OC1O[C@H](CO)C(O)C(O)C1[NH3+]; MetaCyc Hexosaminides
D-perosamine (cpd45505): MetaCyc D-perosamine
mycosamine (cpd45506): formula C6H14NO4, charge 1, mass 164.181; SMILES C[C@H]1OC(O)[C@@H](O)[C@@H]([NH3+])[C@@H]1O; InChIKey OINCELAOJGBMQV-YIDFTEPTSA-O; synonyms 3-amino-3,6-dideoxy-D-mannose; 3-amino-3,6-dideoxymannose; 3-amino-3-deoxy-D-rhamnose; MetaCyc CPD-16768
N-formyl-D-perosamine (cpd45507): formula C7H13NO5, charge 0, mass 191.183; SMILES C[C@H]1OC(O)[C@@H](O)[C@@H](O)[C@@H]1NC=O; InChIKey KAJHPVUZWACAHM-BWSJPXOBSA-N; synonyms 4-formamido-4,6-dideoxy-D-mannopyranose; MetaCyc N-formyl-D-perosamine
a 2,8- dimethyladenine in rRNA (cpd45508): formula C12H15N5O10P2R2, charge -2; SMILES *OP(=O)([O-])OC[C@H]1O[C@@H](n2c(C)nc3c(N)nc(C)nc32)[C@H](O)[C@@H]1OP(=O)([O-])O*; synonyms an rRNA containing 2,8- dimethyladenine; MetaCyc N2-8-dimethyladenine-containing-rRNAs
mycaminose (cpd45509): formula C8H18NO4, charge 1, mass 192.234; SMILES C[C@@H](O)[C@@H](O)[C@@H]([C@@H](O)C=O)[NH+](C)C; InChIKey IJUPCLYLISRDRA-ULAWRXDQSA-O; synonyms 3,6-dideoxy-3-(dimethylamino)-D-glucose; MetaCyc Mycaminose
D-allosamine (cpd45510): formula C6H14NO5, charge 1, mass 180.18; SMILES [NH3+][C@H]1C(O)O[C@H](CO)[C@@H](O)[C@H]1O; InChIKey MSWZFWKMSRAUBD-RSVSWTKNSA-O; synonyms 2-amino-2-deoxy-allo-pyranose; MetaCyc D-Allosamine
astaxanthin (cpd45511): formula C40H52O4, charge 0, mass 596.848; SMILES CC1=C(/C=C/C(C)=C/C=C/C(C)=C/C=C/C=C(C)/C=C/C=C(C)/C=C/C2C(C)C(=O)C(=O)CC2(C)C)C(C)(C)CC(O)C1=O; InChIKey CTOZWEOEWHIGRN-QISQUURKSA-N; MetaCyc CPD-11473
a ketopentose (cpd45512): MetaCyc Ketopentoses
L-glycero-L-galacto-octuluronate (cpd45513): formula C8H13O9, charge -1, mass 253.185; SMILES O=C(CO)[C@@H](O)[C@H](O)[C@H](O)[C@@H](O)[C@@H](O)C(=O)[O-]; InChIKey AKBZKMKPMRTZOC-VOQCIKJUSA-M; MetaCyc CPD-23688; reaction: ATP + L-glycero-L-galacto-octuluronate <=> ADP + H+ + L-glycero-L-galacto-octuluronate-1-phosphate (rxn59320)
an L-ketose (cpd45514): MetaCyc L-Ketoses
a D-ketose (cpd45515): MetaCyc D-Ketoses
15-HpEPE (cpd45516): formula C20H29O4, charge -1, mass 333.447; SMILES CC/C=C\CC(/C=C/C=C\C/C=C\C/C=C\CCCC(=O)[O-])OO; InChIKey FPMFSFWYWZLDKP-XWJJKCKWSA-M; synonyms (5Z,8Z,11Z,13E,17Z)-15-hydroperoxyeicosapentaenoate; (5Z,8Z,11Z,13E,17Z)-15-hydroperoxyicosapentaenoate; MetaCyc 15-HpEPE
a hexosamine (cpd45517): formula C6H14NO5, charge 1, mass 179.172; SMILES [NH3+]C1C(O)OC(CO)C(O)C1O; InChIKey MSWZFWKMSRAUBD-UHFFFAOYSA-O; MetaCyc Hexosamines
D-rhamnopyranose (cpd45518): formula C6H12O5, charge 0, mass 164.158; SMILES C[C@H]1OC(O)[C@@H](O)[C@@H](O)[C@@H]1O; InChIKey SHZGCJCMOBCMKK-QTVWNMPRSA-N; MetaCyc D-rhamnopyranoses
javose (cpd45519): formula C7H14O5, charge 0, mass 178.185; SMILES CO[C@H]1C(O)O[C@H](C)[C@@H](O)[C@H]1O; InChIKey YLAMTMNJXPWCQN-YDEIVXIUSA-N; MetaCyc javose
3-deoxy-3-formamido-D-fucopyranose (cpd45520): formula C7H13NO5, charge 0, mass 191.183; SMILES C[C@H]1OC(O)[C@H](O)[C@@H](NC=O)[C@H]1O; InChIKey IYLDBIOFUCNULX-TVPFVARWSA-N; synonyms D-Fuc3NFo; MetaCyc 3-deoxy-3-formamido-D-fucopyranose
an L-hexose (cpd45521): MetaCyc L-Hexoses
a ketohexose (cpd45522): MetaCyc Ketohexoses
an N3-ethylcytosine in DNA (cpd45523): formula C11H16N3O10P2R2, charge -1; SMILES *OP(=O)([O-])OC[C@H]1O[C@@H](n2ccc(N)[n+](CC)c2=O)C[C@@H]1OP(=O)([O-])O*; MetaCyc an-iNisup3sup-ethylcytosine-in-DNA
an aldohexose (cpd45524): MetaCyc Aldohexoses
a 1,N2-ethenoguanine in DNA (cpd45525): formula C12H11N5O10P2R2, charge -2; SMILES *OP(=O)([O-])OC[C@H]1O[C@@H](n2cnc3c(=O)n4cc[nH]c4nc32)C[C@@H]1OP(=O)([O-])O*; MetaCyc a-1iNisup2sup-ethenoguanine-in-DNA
a 2,6-diamino-4-oxo-5-formamidopyrimidine in DNA (cpd45527): formula C10H13N5O11P2R2, charge -2; SMILES *OP(=O)([O-])OC[C@H]1O[C@@H](Nc2nc(N)[nH]c(=O)c2NC=O)C[C@@H]1OP(=O)([O-])O*; synonyms FapyG in DNA; MetaCyc a-26-diamino-4-oxo-5-formamidopyrimidine
a 9-apo-carotenone (cpd45529): MetaCyc 9-apo-Carotenones
a thymine glycol in DNA (cpd45532): formula C20H28N2O23P4R4, charge -4; SMILES *OP(=O)([O-])OC[C@H]1O[C@@H](*)C[C@@H]1OP(=O)([O-])OC[C@H]1O[C@@H](N2C(=O)NC(=O)C(C)(O)C2O)C[C@@H]1OP(=O)([O-])OC[C@H]1O[C@@H](*)C[C@@H]1OP(=O)([O-])O*; MetaCyc a-thymine-glycol-in-DNA; reaction: H2O + a thymine glycol in DNA <=> H+ + 3-terminal-unsaturated-sugars + 5-Phospho-DNA + 5,6-dihydroxy-5-methyldihydropyrimidine-2,4(1H,3H)-dione (rxn57484)